Equation: palmatine + S-adenosyl-L-methionine + 2 NADPH = corydaline + S-adenosyl-L-homocysteine + 2 NADP(+)
Left side:
- palmatine: CHEBI:16096; formula C21H22NO4, charge 1; SMILES COc1cc2c(cc1OC)-c1cc3ccc(OC)c(OC)c3c[n+]1CC2
- S-adenosyl-L-methionine [S-adenosyl-L-methionine zwitterion]: CHEBI:59789; formula C15H23N6O5S, charge 1; SMILES C[S+](CC[C@H]([NH3+])C(=O)[O-])C[C@H]1O[C@@H](n2cnc3c(N)ncnc32)[C@H](O)[C@@H]1O
- 2 x NADPH [NADPH(4−)]: CHEBI:57783; formula C21H26N7O17P3, charge -4; SMILES NC(=O)C1=CN([C@@H]2O[C@H](COP(=O)([O-])OP(=O)([O-])OC[C@H]3O[C@@H](n4cnc5c(N)ncnc54)[C@H](OP(=O)([O-])[O-])[C@@H]3O)[C@@H](O)[C@H]2O)C=CC1
Right side:
- corydaline: CHEBI:14027; formula C22H27NO4, charge 0; SMILES COc1cc2c(cc1OC)[C@H]1[C@@H](C)c3ccc(OC)c(OC)c3CN1CC2
- S-adenosyl-L-homocysteine [S-adenosyl-L-homocysteine zwitterion]: CHEBI:57856; formula C14H20N6O5S, charge 0; SMILES Nc1ncnc2c1ncn2[C@@H]1O[C@H](CSCC[C@H]([NH3+])C(=O)[O-])[C@@H](O)[C@H]1O
- 2 x NADP(+) [NADP(3−)]: CHEBI:58349; formula C21H25N7O17P3, charge -3; SMILES NC(=O)c1ccc[n+]([C@@H]2O[C@H](COP(=O)([O-])OP(=O)([O-])OC[C@H]3O[C@@H](n4cnc5c(N)ncnc54)[C@H](OP(=O)([O-])[O-])[C@@H]3O)[C@@H](O)[C@H]2O)c1
Reaction SMILES (left to right): COC1=CC2=C(C=C1OC)C1=CC3=CC=C(OC)C(OC)=C3C=[N+]1CC2.C[S+](CC[C@H]([NH3+])C(=O)[O-])C[C@H]1O[C@@H](N2C=NC3=C2N=CN=C3N)[C@H](O)[C@@H]1O.NC(=O)C1=CN([C@@H]2O[C@H](COP(=O)([O-])OP(=O)([O-])OC[C@H]3O[C@@H](N4C=NC5=C4N=CN=C5N)[C@H](OP(=O)([O-])[O-])[C@@H]3O)[C@@H](O)[C@H]2O)C=CC1.NC(=O)C1=CN([C@@H]2O[C@H](COP(=O)([O-])OP(=O)([O-])OC[C@H]3O[C@@H](N4C=NC5=C4N=CN=C5N)[C@H](OP(=O)([O-])[O-])[C@@H]3O)[C@@H](O)[C@H]2O)C=CC1>>[H][C@@]12C3=CC(OC)=C(OC)C=C3CCN1CC1=C(C=CC(OC)=C1OC)[C@@H]2C.NC1=NC=NC2=C1N=CN2[C@@H]1O[C@H](CSCC[C@H]([NH3+])C(=O)[O-])[C@@H](O)[C@H]1O.NC(=O)C1=CC=C[N+]([C@@H]2O[C@H](COP(=O)([O-])OP(=O)([O-])OC[C@H]3O[C@@H](N4C=NC5=C4N=CN=C5N)[C@H](OP(=O)([O-])[O-])[C@@H]3O)[C@@H](O)[C@H]2O)=C1.NC(=O)C1=CC=C[N+]([C@@H]2O[C@H](COP(=O)([O-])OP(=O)([O-])OC[C@H]3O[C@@H](N4C=NC5=C4N=CN=C5N)[C@H](OP(=O)([O-])[O-])[C@@H]3O)[C@@H](O)[C@H]2O)=C1
Status: approved, chemically balanced.

Enzyme classification: EC 2.1.1.147, corydaline synthase
Gene Ontology function: GO:0050631 corydaline synthase activity
Cross-references: MetaCyc 2.1.1.147-RXN; KEGG R07241
Comment: Published in: Rueffer, M., Bauer, W. and Zenk, M.H. The formation of corydaline and related alkaloids in Corydalis cava in vivo and in vitro. Canad. J. Chem. 72 (1994) 170–175.
Rhea entry RHEA:14773.
